Pathway figure: Comprehensive depiction of the cellular mechanisms through which propofol attenuates microglial activation and neuroinflammation in the context of ischemic stroke
Paper: Mechanisms of Action of Propofol in Modulating Microglial Activation in Ischemic Stroke. Pouria Abdolmohammadi, et al. Molecules. 2025 Jul;30(13). PMC12251451, F1
Possible Homo sapiens genes, matched automatically to the figure's text: TLR4, SOCS1, STAT3

Caption: A comprehensive depiction of the cellular mechanisms through which propofol attenuates microglial activation and neuroinflammation in the context of ischemic stroke. Propofol exerts its neuroprotective effects via multiple molecular targets and signaling pathways, including the modulation of the PI3K/Akt cascade, inhibition of NOX, downregulation of TLR4 and Cx43, and activation of the JAK1/STAT3 pathway. It also regulates miRNA-mediated signaling, particularly the miR-155/SOCS1 and miR-221/222–IRF2 axes. Additional mechanisms include the suppression of the NF-κB/HIF-1α pathways, reduction in EV release, attenuation of oxidative stress via decreased ROS, and maintenance of intracellular Ca2+ homeostasis. Created with BioRender.com (URL accessed on 25 April 2025)
